Relations of Homo sapiens HSPA8 in Comparative Toxicogenomics Database, through Pathway Commons
Pathway Commons computed the links between genes from records about chemicals. Many just mean that two genes share a chemical or a treatment in the cited papers.

HSPA8 has its expression controlled by FGF2 [PMID 37664457]; HSP90AA1 [PMID 35487446]; NAT10 [PMID 35877022]; PARG [PMID 25628927]; PIK3CA [PMID 20453058]; TP53.
HSPA8 has its state changed by AQP7 [PMID 11972053, 32406909]; AQP9 [PMID 11972053, 19341753, 32406909]; AS3MT [PMID 28537708, 32406909]; ATOX1 [PMID 14534351, 15359738, 32278528]; ATP7A [PMID 11350187, 14534351, 14985339, 15359738, 15467011, 15923132 and 6 more]; ATP7B [PMID 14534351, 15359738, 16549536, 24368744, 24522273, 32278528]; CLDN3 [PMID 14534351, 15359738, 23053666]; CLDN4 [PMID 14534351, 15359738, 23053666]; CTSL [PMID 23968587, 32406909]; FLOT1 [PMID 22669515, 25895662]; FLOT2 [PMID 22669515, 25895662]; GSTO1 [PMID 16930657, 32406909]; MTHFR [PMID 14534351, 15359738, 24583748]; OGA; PNP [PMID 12928150, 19248796, 32406909]; SCO1 [PMID 14534351, 15359738, 21563821]; SCO2 [PMID 14534351, 15359738, 21563821, 23345593]; SELENBP1 [PMID 14534351, 15359738, 23720494]; SLC16A1 [PMID 15304546, 19023563]; SLC31A1 [PMID 14534351, 15359738, 25594011, 32278528]; SLC31A2 [PMID 14534351, 15359738, 24522273]; SLCO1B1 [PMID 16479312, 32406909]; SMIM1 [PMID 14534351, 15359738, 23720494].
HSPA8 is affected by 1-chloro-2,4-dinitrobenzene [PMID 29267982]; 17beta-estradiol [PMID 14605097, 16514628, 20106945, 22574217]; 2-methylcholine [PMID 21179406]; 4,4'-sulfonyldiphenol [PMID 34186270]; 5-aza-2'-deoxycytidine [PMID 17630775, 19151715]; 8-Br-cAMP [PMID 22079614]; AM-251 [PMID 16500647]; Aroclor 1254 [PMID 17851650]; Arsenic [PMID 35994080]; Arsenic Trioxide [PMID 19364129]; Bisphenol B [PMID 34186270]; CD437 [PMID 12958071]; CGP 52608 [PMID 28238834]; Copper [PMID 16600465, 24690739, 30911355]; Cuprizon [PMID 34122009]; Dasatinib; Delta(9)-tetrahydrocannabinol [PMID 16039398, 18454173, 18584336]; FR900359 [PMID 37730182]; Glyphosate [PMID 31295307]; Lactic Acid [PMID 30851411]; Licochalcone B [PMID 33647349]; Manganese [PMID 16600465]; N(alpha)-methyl-L-tryptophan [PMID 31054353]; Silver [PMID 26014281, 28959546]; Yessotoxin [PMID 30679557].
HSPA8 is affected by acrolein [PMID 32699268]; acrylamide [PMID 28959563, 32763439]; afimoxifene [PMID 16514628]; albendazole [PMID 16861626]; all-trans-retinoic acid [PMID 17218384]; alpha phellandrene [PMID 25075043]; alpha-pinene [PMID 32699268]; amphotericin B [PMID 26259607]; antimonite [PMID 32076005]; arsenite(3-) [PMID 20196163, 32406909]; artenimol; atrazine [PMID 22378314, 25929836]; azoxystrobin [PMID 33512557]; bathocuproine disulfonic acid [PMID 15477007]; benzene [PMID 21843810]; benzo[a]pyrene [PMID 20498004, 21569818, 22342234, 25628927, 35487446]; bifenthrin [PMID 16271832]; bis(2-chloroethyl) sulfide [PMID 25102026]; bisphenol A [PMID 21786754, 24901218, 25181051, 27178563, 27569056, 29275510 and 10 more]; bisphenol F [PMID 34186270]; cadmium atom [PMID 24284285, 26259607, 33040242]; cadmium dichloride [PMID 15081267, 23828170, 26259607]; cadmium sulfate [PMID 21783983]; cannabidiol [PMID 28025562, 34122009]; carbonyl cyanide p-trifluoromethoxyphenylhydrazone [PMID 16039398].
HSPA8 is affected by chelator [PMID 30911355]; chloromethylisothiazolinone [PMID 29267982]; chloropicrin [PMID 26352163]; chloroquine [PMID 30821613]; cinnamaldehyde [PMID 29267982]; cisplatin [PMID 21924258, 26259607, 27392435, 27594783]; cobalt dichloride [PMID 7626009, 19320972]; copper(II) oxide [PMID 25470785]; copper(II) sulfate [PMID 18579281, 19549813, 20599845]; coumarin [PMID 35688186]; crocidolite asbestos [PMID 29553831]; cyclosporin A [PMID 20106945, 26259607]; deguelin [PMID 33512557]; diallyl trisulfide [PMID 19550292]; dicrotophos [PMID 28302478]; disodium selenite [PMID 18175754]; disulfiram [PMID 24690739]; diuron [PMID 21551480, 35967413]; doxorubicin [PMID 16579640, 17680992]; enzyme inhibitor [PMID 23301498]; ethanol [PMID 19778255]; ethyl methanesulfonate [PMID 23649840]; formaldehyde [PMID 23649840]; formetanate [PMID 16271832]; fulvestrant [PMID 16514628].
HSPA8 is affected by gallic acid [PMID 34408198]; hydralazine [PMID 17183730]; hydrogen peroxide [PMID 21179406]; hydroxyurea [PMID 18647660]; ibuprofen [PMID 14706622, 16239242]; indometacin [PMID 14706622, 16239242]; ionomycin; iron dichloride [PMID 35984750]; isobutanol [PMID 29432896]; isoprenaline [PMID 20003209, 24286936]; ivermectin [PMID 16861626, 32959892]; leflunomide [PMID 28988120]; mercury dichloride [PMID 26259607]; methomyl [PMID 16271832]; methyl methanesulfonate [PMID 23649840]; mitomycin C [PMID 18647660]; nickel dichloride [PMID 15736156, 17312168]; oxidopamine [PMID 12486162, 19763263]; ozone [PMID 32699268]; paracetamol [PMID 11743745, 21420995, 29067470]; perfluorooctanoic acid [PMID 36326898]; phorbol 13-acetate 12-myristate; pirimicarb [PMID 16271832]; pyrimidifen [PMID 33512557]; pyrrolidine dithiocarbamate [PMID 15477007].
HSPA8 is affected by quercetin [PMID 14750173]; quercitrin [PMID 25193878]; quinolin-8-ol [PMID 16239242]; quizartinib [PMID 30821613]; raloxifene hydrochloride [PMID 16514628]; retinoid [PMID 28886987]; ribonucleotide; rotenone [PMID 23186747, 27133439, 29955902, 33512557]; sertraline [PMID 24865413]; silibinin [PMID 19778255]; silicon dioxide [PMID 25895662]; sodium arsenite [PMID 10544156, 12760830, 16014739, 26259607, 28595984, 30097599 and 1 more]; thapsigargin [PMID 22378314]; thifluzamide [PMID 33512557]; thiostrepton [PMID 22321511]; torkinib [PMID 30679557]; tributylstannane [PMID 27678064]; triphenyltin analog [PMID 31634547]; tunicamycin [PMID 22378314]; urethane [PMID 28818685]; valproic acid [PMID 17183730, 21318169, 23179753]; volatile organic compound [PMID 32699268]; vorinostat [PMID 20543569]; zinc pyrithione [PMID 21424779]; zinc sulfate [PMID 16239242].
HSPA8 is in a complex with CFTR; G3BP1; RORA.